Organism: Albidiferax ferrireducens (strain ATCC BAA-621 / DSM 15236 / T118) (Rhodoferax ferrireducens)

Member: D-alanine--D-alanine ligase, gene ddl (Rfer_3423), UniProt Q21SX1, EC 6.3.2.4
  2 D-alanine + ATP = D-alanyl-D-alanine + ADP + phosphate + H(+) [RHEA:11224]
  Cofactors: Mg(2+), Mn(2+)
  Location: Cytoplasm
  Evidence for the pathway: by sequence model
Member: Phospho-N-acetylmuramoyl-pentapeptide-transferase, gene mraY (Rfer_3428), UniProt Q21SW6, EC 2.7.8.13
  UDP-N-acetyl-alpha-D-muramoyl-L-alanyl-gamma-D-glutamyl-meso-2,6-diaminopimeloyl-D-alanyl-D-alanine + di-trans,octa-cis-undecaprenyl phosphate = di-trans,octa-cis-undecaprenyl diphospho-N-acetyl-alpha-D-muramoyl-L-alanyl-D-glutamyl-meso-2,6-diaminopimeloyl-D-alanyl-D-alanine + UMP [RHEA:28386]
  Cofactors: Mg(2+)
  Location: Cell inner membrane; Multi-pass membrane protein
  Evidence for the pathway: by sequence model
Member: UDP-N-acetylglucosamine 1-carboxyvinyltransferase, gene murA (Rfer_2944), UniProt Q21U98, EC 2.5.1.7
  phosphoenolpyruvate + UDP-N-acetyl-alpha-D-glucosamine = UDP-N-acetyl-3-O-(1-carboxyvinyl)-alpha-D-glucosamine + phosphate [RHEA:18681]
  Location: Cytoplasm
  Evidence for the pathway: by sequence model
Member: UDP-N-acetylmuramate--L-alanine ligase, gene murC (Rfer_3424), UniProt Q21SX0, EC 6.3.2.8
  UDP-N-acetyl-alpha-D-muramate + L-alanine + ATP = UDP-N-acetyl-alpha-D-muramoyl-L-alanine + ADP + phosphate + H(+) [RHEA:23372]
  Location: Cytoplasm
  Function: Cell wall formation.
  Evidence for the pathway: by sequence model
Member: UDP-N-acetylmuramoylalanine--D-glutamate ligase, gene murD (Rfer_3427), UniProt Q21SW7, EC 6.3.2.9
  UDP-N-acetyl-alpha-D-muramoyl-L-alanine + D-glutamate + ATP = UDP-N-acetyl-alpha-D-muramoyl-L-alanyl-D-glutamate + ADP + phosphate + H(+) [RHEA:16429]
  Location: Cytoplasm
  Function: Cell wall formation. Catalyzes the addition of glutamate to the nucleotide precursor UDP-N-acetylmuramoyl-L-alanine (UMA).
  Evidence for the pathway: by sequence model
Member: UDP-N-acetylglucosamine--N-acetylmuramyl-(pentapeptide) pyrophosphoryl-undecaprenol N-acetylglucosamine transferase, gene murG (Rfer_3425), UniProt Q21SW9, EC 2.4.1.227
  di-trans,octa-cis-undecaprenyl diphospho-N-acetyl-alpha-D-muramoyl-L-alanyl-D-glutamyl-meso-2,6-diaminopimeloyl-D-alanyl-D-alanine + UDP-N-acetyl-alpha-D-glucosamine = di-trans,octa-cis-undecaprenyl diphospho-[N-acetyl-alpha-D-glucosaminyl-(1->4)]-N-acetyl-alpha-D-muramoyl-L-alanyl-D-glutamyl-meso-2,6-diaminopimeloyl-D-alanyl-D-alanine + UDP + H(+) [RHEA:31227]
  Location: Cell inner membrane; Peripheral membrane protein; Cytoplasmic side
  Function: Cell wall formation. Catalyzes the transfer of a GlcNAc subunit on undecaprenyl-pyrophosphoryl-MurNAc-pentapeptide (lipid intermediate I) to form undecaprenyl-pyrophosphoryl-MurNAc-(pentapeptide)GlcNAc (lipid intermediate II).
  Evidence for the pathway: by sequence model

Pathway: peptidoglycan biosynthesis (cell wall biogenesis) in Albidiferax ferrireducens (strain ATCC BAA-621 / DSM 15236 / T118) (Rhodoferax ferrireducens).
